A KEGG ortholog group

Pathways
* Motor proteins (map04814)
* Amyotrophic lateral sclerosis (map05014)
* Huntington disease (map05016)
* Pathways of neurodegeneration - multiple diseases (map05022)

Diseases
* Primary ciliary dyskinesia (H00564)

Functional classification
* KEGG Orthology (KO) > Brite Hierarchies > Protein families: signaling and cellular processes > Cilium and associated proteins
* KEGG Orthology (KO) > Brite Hierarchies > Protein families: signaling and cellular processes > Cytoskeleton proteins
* Cilium and associated proteins > Motile cilia and associated proteins > Dynein arm
* Cytoskeleton proteins > Eukaryotic cytoskeleton proteins > Microtubules > Tubulin-binding proteins > Dyneins

Name of this ortholog: dynein axonemal intermediate chain 2
KEGG ortholog K11143
Symbol: DNAI2

Genes in model organisms
* Homo sapiens (human): DNAI2
* Mus musculus (house mouse): Dnai2
* Drosophila melanogaster (fruit fly): Dnai2
* Rattus norvegicus (rat): Dnai2
* Danio rerio (zebrafish): dnai2b, dnai2a

References
* Yang Z and Wu J. Mouse dynein axonemal intermediate chain 2: cloning and expression. DNA Cell Biol 27:479-88 (2008) doi:10.1089/dna.2008.0752
* Loges NT et al. DNAI2 mutations cause primary ciliary dyskinesia with defects in the outer dynein arm. Am J Hum Genet 83:547-58 (2008) doi:10.1016/j.ajhg.2008.10.001
